A lipid-related gene of Danio rerio (LIPID MAPS Proteome Database).

GO function: oxidoreductase activity (IEA)
Domains: Glucose/ribitol dehydrogenase; NAD(P)-binding domain; Short-chain dehydrogenase/reductase SDR

This is rdh12, retinol dehydrogenase 12 (all-trans/9-cis/11-cis) (Danio rerio).